Pathway: fatty acid biosynthesis
Organism: Caenorhabditis briggsae

Class: Lipid metabolism

Member: Very-long-chain 3-oxooacyl-coA reductase let-767, gene let-767, UniProt Q60V51, EC 1.1.1.330
  a very-long-chain (3R)-3-hydroxyacyl-CoA + NADP(+) = a very-long-chain 3-oxoacyl-CoA + NADPH + H(+) [RHEA:48680]
  Function: Required for branched chain fatty acid synthesis. Catalyzes the reduction of the 3-ketoacyl-CoA intermediate that is formed in each cycle of fatty acid elongation. Very long-chain fatty acids (VLCFAs) serve as precursors for ceramide and sphingolipids. May also be required for sterol hormone production (By similarity).
  Evidence for the pathway: by similarity
